Reaction: heptan-1-ol (MNXM18347) + N,N-dimethyl-4-nitrosoaniline (MNXM2697) = 4-(hydroxylamino)-N,N-dimethylaniline (MNXM2616) + heptanal (MNXM8711)
Mass and charge balanced.
Compounds:
- heptan-1-ol (MNXM18347; chebi:43003), C7H16O, charge 0, SMILES CCCCCCCO
- N,N-dimethyl-4-nitrosoaniline (MNXM2697; chebi:59990), C8H10N2O, charge 0, SMILES CN(C)C1=CC=C(N=O)C=C1
- 4-(hydroxylamino)-N,N-dimethylaniline (MNXM2616; chebi:59991), C8H12N2O, charge 0, SMILES CN(C)C1=CC=C(NO)C=C1
- heptanal (MNXM8711; chebi:34787), C7H14O, charge 0, SMILES CCCCCCC=O

The same reaction in each source database:
- SABIO-RK: Heptanol + N,N-Dimethyl-4-nitrosoaniline = Heptanal + 4-(Hydroxylamino)-N,N-dimethylaniline

Names: alcohol dehydrogenase (nicotinoprotein)
EC numbers: 1.1.99.36 (alcohol dehydrogenase (nicotinoprotein))
Source identifiers: SABIO-RK 14243
MetaNetX MNXR172133
